MPRIP: innate immunity interactions
Curated in InnateDB. Organism: Homo sapiens.

- ZFP41 interacts with MPRIP (physical association). anti tag coimmunoprecipitation, epithelial cell, embryonic kidney cell line, PMID 26186194